MNXR155689: Deoxycholic acid sulfotransferase

Reaction: Deoxycholic acid 3-sulfate (MNXM1092802) + adenosine 3',5'-bisphosphate (MNXM1103458) = 3'-phosphoadenylyl sulfate (MNXM1104555) + deoxycholate (MNXM738432)
Not balanced or not checked.
Compounds:
- Deoxycholic acid 3-sulfate (MNXM1092802; biggM:dca3s)
- adenosine 3',5'-bisphosphate (MNXM1103458; chebi:58343), C10H11N5O10P2, charge -4, SMILES NC1=NC=NC2=C1N=CN2[C@@H]1O[C@H](COP(=O)([O-])[O-])[C@@H](OP(=O)([O-])[O-])[C@H]1O
- 3'-phosphoadenylyl sulfate (MNXM1104555; chebi:58339), C10H11N5O13P2S, charge -4, SMILES NC1=NC=NC2=C1N=CN2[C@@H]1O[C@H](COP(=O)([O-])OS(=O)(=O)[O-])[C@@H](OP(=O)([O-])[O-])[C@H]1O
- deoxycholate (MNXM738432; chebi:23614), C24H39O4, charge -1, SMILES C[C@H](CCC(=O)[O-])[C@H]1CC[C@H]2[C@@H]3CC[C@@H]4C[C@H](O)CC[C@]4(C)[C@H]3C[C@H](O)[C@]12C

The same reaction in each source database:
- BiGG DCASULT (Deoxycholic acid sulfotransferase): H+ + Adenosine 3',5'-bisphosphate + Deoxycholic acid 3-sulfate = 3'-Phosphoadenylyl sulfate + Deoxycholate
